Text mining of the figure suggests these Homo sapiens genes: CMTM2, CMTM6, IL1B, CMTM3, CMTM7, BLNK, BCR, CMTM1

Caption: Potential effects of CMTM on APS. CKLF1 has a chemotactic effect on many cells and can affect the expression of inflammatory cytokines and adhesion molecules through the MARK pathway. CKLF1 can participate in the maturation of DCs, T lymphocyte activation, and the activation of neutrophils through the MAPK pathway. CMTM1 may act on Annexin A2 by regulating Ca2+signaling. CMTM2 and CMTM6 are up-regulated in the neutrophils of APS patients. CMTM3, CMTM5, CMTM7 influence the activation and accumulation of platelets. CMTM3 and CMTM7 are binding partners of BLNK, thereby linking BCR and activating BLNK-mediated signal transduction in B cells. CMTM3 and CMTM7 can act on DCs and B-1a cell development, respectively. aPL: Antiphospholipid antibody; β2GPI: β2 glycoprotein-I; β2-GPI surface receptors: Referring to apoER2′, annexin A2, or a Toll-like receptor; BCR: B cell receptor; BLNK: B-cell linker protein; CKLF1: chemokine-like factor 1; CMTM: Chemokine-like factor-like MARVEL transmembrane domain-containing family; DCs: Dendritic cells; IL: Interleukin; MAPK: Mitogen-activated protein kinase; PMN: Polymorphonuclear neutrophils; TNF-α: Tumor necrosis factor-α.
Paper: Possible effects of chemokine-like factor-like MARVEL transmembrane domain-containing family on antiphospholipid syndrome. Ying-Ying Ge, et al. Chin Med J (Engl). 2021 Jul 20;134(14):1661-1668. PMC8318642, F3
Pathway figure: Possible effects of chemokine-like factor-like MARVEL transmembrane domain-containing family on antiphospholipid syndrome
